MNXR135827: glycerol-3-phosphate acyltransferase (C16:0)

Reaction: sn-glycerol 3-phosphate (MNXM66) + O-(S-hexadecanoylpantetheine-4'-phosphoryl)-L-serine residue (MNXM728537) = 1-hexadecanoyl-sn-glycerol 3-phosphate (MNXM732966) + ACP (MNXM740696)
Not balanced or not checked.
Compounds:
- sn-glycerol 3-phosphate (MNXM66; chebi:57597), C3H7O6P, charge -2, SMILES O=P([O-])([O-])OC[C@H](O)CO
- O-(S-hexadecanoylpantetheine-4'-phosphoryl)-L-serine residue (MNXM728537; chebi:78483), C30H55N3O9PS*2, charge -1, SMILES [*]N[C@@H](COP(=O)([O-])OCC(C)(C)[C@@H](O)C(=O)NCCC(=O)NCCSC(=O)CCCCCCCCCCCCCCC)C([*])=O
- 1-hexadecanoyl-sn-glycerol 3-phosphate (MNXM732966; seedM:cpd15327)
- ACP (MNXM740696; seedM:cpd11493)
EC numbers: 2.3.1.15 (glycerol-3-phosphate 1-O-acyltransferase)

The same reaction in each source database:
- ModelSEED rxn08549 (glycerol-3-phosphate acyltransferase (C16:0); G3PAT160): 2 H+ + Glycerol-3-phosphate + Palmitoyl-ACP = ACP + 1-hexadecanoyl-sn-glycerol 3-phosphate
- ModelSEED rxn34957 (glycerol-3-phosphate acyltransferase (C16:0); R_G3PAT160h): 2 H+ + Glycerol-3-phosphate + Palmitoyl-ACP = ACP + 1-hexadecanoyl-sn-glycerol 3-phosphate
